Pathway figure: The activation and metabolic pathway of a) S-1 and b) UFT
Paper: A review of the pharmacology and clinical activity of new chemotherapy agents for the treatment of colorectal cancer. Alex A Adjei. Br J Clin Pharmacol. 1999 Sep;48(3):265-277. PMC2014335, Figure 2

Caption: The activation and metabolic pathway of a) S-1 and b) UFT. CDHP, chlorodihydropyrimidine; FT, ftorafur; Oxo, oxonic acid; PPRT, pyrimidine phosphoribosyl transferase; P-450, cytochrome P450; U, uracil. — — → inhibition, ⇝ activation.
